Reaction: UDP-glucose glucophosphohydrolase
KEGG reaction R00287

[Equation]
UDP-glucose + H2O <=> UMP + D-Glucose 1-phosphate

[Compounds]
  H2O (C00001, H2O)
  UDP-glucose (C00029, C15H24N2O17P2)
  D-Glucose 1-phosphate (C00103, C6H13O9P)
  UMP (C00105, C9H13N2O9P)

[Substrate-product pairs]
  UDP-glucose / D-Glucose 1-phosphate (RC00002)
  UDP-glucose / UMP (RC00002)

[Pathways]
  Starch and sucrose metabolism (map00500)
  Metabolic pathways (map01100)
  Biosynthesis of secondary metabolites (map01110)

[Enzymes]
  UDP-sugar diphosphatase (EC 3.6.1.45)
  3.6.1.20 5'-acylphosphoadenosine hydrolase (EC 3.6.1.9)

[Orthologs]
  ectonucleotide pyrophosphatase/phosphodiesterase family member 1/3 (ENPP1_3, CD203, K01513): human ENPP1, ENPP3; Arabidopsis AT4G29680
  nucleoside triphosphate diphosphatase (mazG, K04765): E. coli mazG
